RHEA:13097: 3-hydroxyacyl-[acyl-carrier-protein] dehydratase (part 2 of 3)

- Escherichia coli (strain SE11): fabZ, 3-hydroxyacyl-[acyl-carrier-protein] dehydratase FabZ (B6HZF4; by sequence model); fabA, 3-hydroxydecanoyl-[acyl-carrier-protein] dehydratase (B6I928; by sequence model)
- Escherichia coli (strain SMS-3-5 / SECEC): fabZ, 3-hydroxyacyl-[acyl-carrier-protein] dehydratase FabZ (B1LGY2; by sequence model); fabA, 3-hydroxydecanoyl-[acyl-carrier-protein] dehydratase (B1LJQ9; by sequence model)
- Escherichia coli (strain UTI89 / UPEC): fabA, 3-hydroxydecanoyl-[acyl-carrier-protein] dehydratase (Q1RDR0; by sequence model)
- Escherichia coli O127:H6 (strain E2348/69 / EPEC): fabZ, 3-hydroxyacyl-[acyl-carrier-protein] dehydratase FabZ (B7UJ81; by sequence model); fabA, 3-hydroxydecanoyl-[acyl-carrier-protein] dehydratase (B7UN33; by sequence model)
- Escherichia coli O139:H28 (strain E24377A / ETEC): fabZ, 3-hydroxyacyl-[acyl-carrier-protein] dehydratase FabZ (A7ZHS0; by sequence model); fabA, 3-hydroxydecanoyl-[acyl-carrier-protein] dehydratase (A7ZK57; by sequence model)
- Escherichia coli O157:H7: fabA, 3-hydroxydecanoyl-[acyl-carrier-protein] dehydratase (P0A6Q4; by sequence model); fabZ, 3-hydroxyacyl-[acyl-carrier-protein] dehydratase FabZ (P0A6Q8)
- Escherichia coli O157:H7 (strain EC4115 / EHEC): fabA, 3-hydroxydecanoyl-[acyl-carrier-protein] dehydratase (B5YT84; by sequence model); fabZ, 3-hydroxyacyl-[acyl-carrier-protein] dehydratase FabZ (B5Z0F9; by sequence model)
- Escherichia coli O17:K52:H18 (strain UMN026 / ExPEC): fabA, 3-hydroxydecanoyl-[acyl-carrier-protein] dehydratase (B7N3B6; by sequence model); fabZ, 3-hydroxyacyl-[acyl-carrier-protein] dehydratase FabZ (B7N847; by sequence model)
- Escherichia coli O45:K1 (strain S88 / ExPEC): fabZ, 3-hydroxyacyl-[acyl-carrier-protein] dehydratase FabZ (B7MBG1; by sequence model); fabA, 3-hydroxydecanoyl-[acyl-carrier-protein] dehydratase (B7MHQ6; by sequence model)
- Escherichia coli O6:H1 (strain CFT073 / ATCC 700928 / UPEC): fabZ, 3-hydroxyacyl-[acyl-carrier-protein] dehydratase FabZ (P0A6Q7); fabA, 3-hydroxydecanoyl-[acyl-carrier-protein] dehydratase (Q8FJ83)
- Escherichia coli O6:K15:H31 (strain 536 / UPEC): fabA, 3-hydroxydecanoyl-[acyl-carrier-protein] dehydratase (Q0TJA7; by sequence model); fabZ, 3-hydroxyacyl-[acyl-carrier-protein] dehydratase FabZ (Q0TLF3; by sequence model)
- Escherichia coli O7:K1 (strain IAI39 / ExPEC): fabZ, 3-hydroxyacyl-[acyl-carrier-protein] dehydratase FabZ (B7NIE2; by sequence model); fabA, 3-hydroxydecanoyl-[acyl-carrier-protein] dehydratase (B7NM20; by sequence model)
- Escherichia coli O8 (strain IAI1): fabZ, 3-hydroxyacyl-[acyl-carrier-protein] dehydratase FabZ (B7M1Y3; by sequence model); fabA, 3-hydroxydecanoyl-[acyl-carrier-protein] dehydratase (B7M883; by sequence model)
- Escherichia coli O81 (strain ED1a): fabZ, 3-hydroxyacyl-[acyl-carrier-protein] dehydratase FabZ (B7MP40; by sequence model); fabA, 3-hydroxydecanoyl-[acyl-carrier-protein] dehydratase (B7MS65; by sequence model)
- Escherichia coli O9:H4 (strain HS): fabZ, 3-hydroxyacyl-[acyl-carrier-protein] dehydratase FabZ (A7ZWC6; by sequence model); fabA, 3-hydroxydecanoyl-[acyl-carrier-protein] dehydratase (A7ZYQ6; by sequence model)
- Escherichia fergusonii (strain ATCC 35469 / DSM 13698 / CCUG 18766 / IAM 14443 / JCM 21226 / LMG 7866 / NBRC 102419 / NCTC 12128 / CDC 0568-73): fabA, 3-hydroxydecanoyl-[acyl-carrier-protein] dehydratase (B7LNW4; by sequence model); fabZ, 3-hydroxyacyl-[acyl-carrier-protein] dehydratase FabZ (B7LW77; by sequence model)
- Exiguobacterium artemiae (strain DSM 17290 / CCUG 55495 / CIP 109462 / JCM 13490 / 255-15) (Exiguobacterium sibiricum): fabZ, 3-hydroxyacyl-[acyl-carrier-protein] dehydratase FabZ (B1YMP6; by sequence model)
- Exiguobacterium sp. (strain ATCC BAA-1283 / AT1b): fabZ, 3-hydroxyacyl-[acyl-carrier-protein] dehydratase FabZ (C4KYQ6; by sequence model)
- Francisella philomiragia subsp. philomiragia (strain ATCC 25017 / CCUG 19701 / FSC 153 / O#319-036): fabZ, 3-hydroxyacyl-[acyl-carrier-protein] dehydratase FabZ (B0TXG6; by sequence model)
- Francisella tularensis subsp. holarctica (strain FTNF002-00 / FTA): fabZ, 3-hydroxyacyl-[acyl-carrier-protein] dehydratase FabZ (A7NAP4; by sequence model)
- Francisella tularensis subsp. holarctica (strain LVS): fabZ, 3-hydroxyacyl-[acyl-carrier-protein] dehydratase FabZ (Q2A4P5; by sequence model)
- Francisella tularensis subsp. holarctica (strain OSU18): fabZ, 3-hydroxyacyl-[acyl-carrier-protein] dehydratase FabZ (Q0BN21; by sequence model)
- Francisella tularensis subsp. mediasiatica (strain FSC147): fabZ, 3-hydroxyacyl-[acyl-carrier-protein] dehydratase FabZ (B2SFX1; by sequence model)
- Francisella tularensis subsp. novicida (strain ATCC 15482 / CCUG 33449 / U112): fabZ, 3-hydroxyacyl-[acyl-carrier-protein] dehydratase FabZ (A0Q7Y1; by sequence model)
- Francisella tularensis subsp. tularensis (strain FSC 198): fabZ, 3-hydroxyacyl-[acyl-carrier-protein] dehydratase FabZ (Q14G53; by sequence model)
- Francisella tularensis subsp. tularensis (strain SCHU S4 / Schu 4): fabZ, 3-hydroxyacyl-[acyl-carrier-protein] dehydratase FabZ (Q5NEQ0; by sequence model)
- Francisella tularensis subsp. tularensis (strain WY96-3418): fabZ, 3-hydroxyacyl-[acyl-carrier-protein] dehydratase FabZ (A4IWJ5; by sequence model)
- Fusobacterium nucleatum subsp. nucleatum (strain ATCC 25586 / DSM 15643 / BCRC 10681 / CIP 101130 / JCM 8532 / KCTC 2640 / LMG 13131 / VPI 4355): fabZ, 3-hydroxyacyl-[acyl-carrier-protein] dehydratase FabZ (Q8R690; by sequence model)
- Gallus gallus (Chicken): FASN, Fatty acid synthase (P12276; physiological direction left-to-right; curator inference; PMID:3182791, PMID:6654913)
- Geobacillus kaustophilus (strain HTA426): fabZ, 3-hydroxyacyl-[acyl-carrier-protein] dehydratase FabZ (Q5KUM2; by sequence model)
- Geobacillus sp. (strain WCH70): fabZ, 3-hydroxyacyl-[acyl-carrier-protein] dehydratase FabZ (C5D965; by sequence model)
- Geobacillus thermodenitrificans (strain NG80-2): fabZ, 3-hydroxyacyl-[acyl-carrier-protein] dehydratase FabZ (A4ITF6; by sequence model)
- Geobacter metallireducens (strain ATCC 53774 / DSM 7210 / GS-15): fabZ, 3-hydroxyacyl-[acyl-carrier-protein] dehydratase FabZ (Q39T45; by sequence model)
- Geobacter sulfurreducens (strain ATCC 51573 / DSM 12127 / PCA): fabZ, 3-hydroxyacyl-[acyl-carrier-protein] dehydratase FabZ (P61453; by sequence model)
- Geotalea uraniireducens (strain Rf4) (Geobacter uraniireducens): fabZ, 3-hydroxyacyl-[acyl-carrier-protein] dehydratase FabZ (A5G6H7; by sequence model)
- Gibberella zeae (strain ATCC MYA-4620 / CBS 123657 / FGSC 9075 / NRRL 31084 / PH-1) (Wheat head blight fungus) (Fusarium graminearum): FG00037, Fatty acid synthase subunit beta (I1S489; by similarity)
- Gillisella ampelina (strain ATCC BAA-846 / DSM 112012 / S4) (Agrobacterium vitis): fabZ, 3-hydroxyacyl-[acyl-carrier-protein] dehydratase FabZ (B9JX24; by sequence model); fabA, 3-hydroxydecanoyl-[acyl-carrier-protein] dehydratase (B9JYL4; by sequence model)
- Glaesserella parasuis serovar 5 (strain SH0165) (Haemophilus parasuis): fabA, 3-hydroxydecanoyl-[acyl-carrier-protein] dehydratase (B8F8M2; by sequence model)
- Gloeobacter violaceus (strain ATCC 29082 / PCC 7421): fabZ, 3-hydroxyacyl-[acyl-carrier-protein] dehydratase FabZ (Q7NJG6; by sequence model)
- Gluconacetobacter diazotrophicus (strain ATCC 49037 / DSM 5601 / CCUG 37298 / CIP 103539 / LMG 7603 / PAl5): fabZ, 3-hydroxyacyl-[acyl-carrier-protein] dehydratase FabZ (A9HKU2; by sequence model)
- Gluconobacter oxydans (strain 621H) (Gluconobacter suboxydans): fabZ, 3-hydroxyacyl-[acyl-carrier-protein] dehydratase FabZ (Q5FPY6; by sequence model)
- Granulibacter bethesdensis (strain ATCC BAA-1260 / CGDNIH1): fabZ, 3-hydroxyacyl-[acyl-carrier-protein] dehydratase FabZ (Q0BTL1; by sequence model)
- Haemophilus ducreyi (strain 35000HP / ATCC 700724): fabA, 3-hydroxydecanoyl-[acyl-carrier-protein] dehydratase (Q7U343; by sequence model); fabZ, 3-hydroxyacyl-[acyl-carrier-protein] dehydratase FabZ (Q7VM25; by sequence model)
- Haemophilus influenzae (strain 86-028NP): fabA, 3-hydroxydecanoyl-[acyl-carrier-protein] dehydratase (Q4QKK1; by sequence model); fabZ, 3-hydroxyacyl-[acyl-carrier-protein] dehydratase FabZ (Q4QLM4; by sequence model)
- Haemophilus influenzae (strain ATCC 51907 / DSM 11121 / KW20 / Rd): fabZ, 3-hydroxyacyl-[acyl-carrier-protein] dehydratase FabZ (P45012; by sequence model); fabA, 3-hydroxydecanoyl-[acyl-carrier-protein] dehydratase (P45159)
- Haemophilus influenzae (strain PittEE): fabZ, 3-hydroxyacyl-[acyl-carrier-protein] dehydratase FabZ (A5UD42; by sequence model)
- Haemophilus influenzae (strain PittGG): fabA, 3-hydroxydecanoyl-[acyl-carrier-protein] dehydratase (A5UEY7; by sequence model); fabZ, 3-hydroxyacyl-[acyl-carrier-protein] dehydratase FabZ (A5UII9; by sequence model)
- Hahella chejuensis (strain KCTC 2396): fabA, 3-hydroxydecanoyl-[acyl-carrier-protein] dehydratase (Q2S8H5; by sequence model); fabZ, 3-hydroxyacyl-[acyl-carrier-protein] dehydratase FabZ (Q2SBQ9; by sequence model)
- Halalkalibacterium halodurans (strain ATCC BAA-125 / DSM 18197 / FERM 7344 / JCM 9153 / C-125) (Bacillus halodurans): fabZ, 3-hydroxyacyl-[acyl-carrier-protein] dehydratase FabZ (Q9K6J4; by sequence model)
- Halorhodospira halophila (strain DSM 244 / SL1) (Ectothiorhodospira halophila (strain DSM 244 / SL1)): fabA, 3-hydroxydecanoyl-[acyl-carrier-protein] dehydratase (A1WT00; by sequence model); fabZ, 3-hydroxyacyl-[acyl-carrier-protein] dehydratase FabZ (A1WX12; by sequence model)
- Hamiltonella defensa subsp. Acyrthosiphon pisum (strain 5AT): fabA, 3-hydroxydecanoyl-[acyl-carrier-protein] dehydratase (C4K8W9; by sequence model)
- Helicobacter acinonychis (strain Sheeba): fabZ, 3-hydroxyacyl-[acyl-carrier-protein] dehydratase FabZ (Q17ZK2; by sequence model)
- Helicobacter hepaticus (strain ATCC 51449 / 3B1): fabZ, 3-hydroxyacyl-[acyl-carrier-protein] dehydratase FabZ (Q7U319; by sequence model)
- Helicobacter pylori (strain ATCC 700392 / 26695) (Campylobacter pylori): fabZ, 3-hydroxyacyl-[acyl-carrier-protein] dehydratase FabZ (O25928; by sequence model)
- Helicobacter pylori (strain DSM 105292 / G27): fabZ, 3-hydroxyacyl-[acyl-carrier-protein] dehydratase FabZ (B5Z920; by sequence model)
- Helicobacter pylori (strain HPAG1): fabZ, 3-hydroxyacyl-[acyl-carrier-protein] dehydratase FabZ (Q1CRN3; by sequence model)
- Helicobacter pylori (strain J99 / ATCC 700824) (Campylobacter pylori J99): fabZ, 3-hydroxyacyl-[acyl-carrier-protein] dehydratase FabZ (Q9ZJL6; by sequence model)
- Helicobacter pylori (strain P12): fabZ, 3-hydroxyacyl-[acyl-carrier-protein] dehydratase FabZ (B6JNP2; by sequence model)
- Helicobacter pylori (strain Shi470): fabZ, 3-hydroxyacyl-[acyl-carrier-protein] dehydratase FabZ (B2UVE0; by sequence model)
- Herminiimonas arsenicoxydans: fabZ, 3-hydroxyacyl-[acyl-carrier-protein] dehydratase FabZ (A4G4T2; by sequence model)
- Herpetosiphon aurantiacus (strain ATCC 23779 / DSM 785 / 114-95): fabZ, 3-hydroxyacyl-[acyl-carrier-protein] dehydratase FabZ (A9AYK6; by sequence model)
- Histophilus somni (strain 129Pt) (Haemophilus somnus): fabA, 3-hydroxydecanoyl-[acyl-carrier-protein] dehydratase (Q0I3F9; by sequence model); fabZ, 3-hydroxyacyl-[acyl-carrier-protein] dehydratase FabZ (Q0I4M3; by sequence model)
- Histophilus somni (strain 2336) (Haemophilus somnus): fabZ, 3-hydroxyacyl-[acyl-carrier-protein] dehydratase FabZ (B0UW60; by sequence model)
- Hydrogenobaculum sp. (strain Y04AAS1): fabZ, 3-hydroxyacyl-[acyl-carrier-protein] dehydratase FabZ (B4U908; by sequence model)
- Hydrogenovibrio crunogenus (strain DSM 25203 / XCL-2) (Thiomicrospira crunogena): fabA, 3-hydroxydecanoyl-[acyl-carrier-protein] dehydratase (Q31E87; by sequence model); fabZ, 3-hydroxyacyl-[acyl-carrier-protein] dehydratase FabZ (Q31G53; by sequence model)
- Hyphomonas neptunium (strain ATCC 15444): fabA, 3-hydroxydecanoyl-[acyl-carrier-protein] dehydratase (Q0BWN5; by sequence model)
- Idiomarina loihiensis (strain ATCC BAA-735 / DSM 15497 / L2-TR): fabA, 3-hydroxydecanoyl-[acyl-carrier-protein] dehydratase (Q5QYY0; by sequence model); fabZ, 3-hydroxyacyl-[acyl-carrier-protein] dehydratase FabZ (Q5R0Z2; by sequence model)
- Jannaschia sp. (strain CCS1): fabZ, 3-hydroxyacyl-[acyl-carrier-protein] dehydratase FabZ (Q28PJ4; by sequence model)
- Janthinobacterium sp. (strain Marseille) (Minibacterium massiliensis): fabZ, 3-hydroxyacyl-[acyl-carrier-protein] dehydratase FabZ (A6SZP0; by sequence model)
- Klebsiella pneumoniae subsp. pneumoniae (strain ATCC 700721 / MGH 78578): fabZ, 3-hydroxyacyl-[acyl-carrier-protein] dehydratase FabZ (A6T4Y2; by sequence model); fabA, 3-hydroxydecanoyl-[acyl-carrier-protein] dehydratase (A6T748; by sequence model)
- Klebsiella variicola (strain 342) (Klebsiella pneumoniae): fabA, 3-hydroxydecanoyl-[acyl-carrier-protein] dehydratase (B5XY51; by sequence model); fabZ, 3-hydroxyacyl-[acyl-carrier-protein] dehydratase FabZ (B5Y1J1; by sequence model)
- Koribacter versatilis (strain Ellin345): fabZ, 3-hydroxyacyl-[acyl-carrier-protein] dehydratase FabZ (Q1IV59; by sequence model)
- Lactiplantibacillus plantarum (strain ATCC BAA-793 / NCIMB 8826 / WCFS1) (Lactobacillus plantarum): fabZ, 3-hydroxyacyl-[acyl-carrier-protein] dehydratase FabZ (Q88WG9; by sequence model)
- Lactobacillus helveticus (strain DPC 4571): fabZ, 3-hydroxyacyl-[acyl-carrier-protein] dehydratase FabZ (A8YXS1; by sequence model)
- Lactococcus lactis subsp. cremoris (strain MG1363): fabZ, 3-hydroxyacyl-[acyl-carrier-protein] dehydratase FabZ (A2RM26; by sequence model)
- Lactococcus lactis subsp. cremoris (strain SK11): fabZ, 3-hydroxyacyl-[acyl-carrier-protein] dehydratase FabZ (Q030J2; by sequence model)
- Lactococcus lactis subsp. lactis (strain IL1403) (Streptococcus lactis): fabZ2, 3-hydroxyacyl-[acyl-carrier-protein] dehydratase FabZ (Q9CHF4); fabZ1, 3-hydroxyacyl-[acyl-carrier-protein] dehydratase FabZ (Q9CI03)
- Laribacter hongkongensis (strain HLHK9): fabZ, 3-hydroxyacyl-[acyl-carrier-protein] dehydratase FabZ (C1DAE9; by sequence model)
- Latilactobacillus sakei subsp. sakei (strain 23K) (Lactobacillus sakei subsp. sakei): fabZ, 3-hydroxyacyl-[acyl-carrier-protein] dehydratase FabZ (Q38XF8; by sequence model)
- Lawsonia intracellularis (strain PHE/MN1-00): fabZ, 3-hydroxyacyl-[acyl-carrier-protein] dehydratase FabZ (Q1MPK3; by sequence model)
- Legionella pneumophila (strain Corby): fabZ, 3-hydroxyacyl-[acyl-carrier-protein] dehydratase FabZ (A5IH87; by sequence model)
- Legionella pneumophila (strain Lens): fabZ, 3-hydroxyacyl-[acyl-carrier-protein] dehydratase FabZ (Q5WZ34; by sequence model)
- Legionella pneumophila (strain Paris): fabZ, 3-hydroxyacyl-[acyl-carrier-protein] dehydratase FabZ (Q5X7N3; by sequence model)
- Legionella pneumophila subsp. pneumophila (strain Philadelphia 1 / ATCC 33152 / DSM 7513): fabZ, 3-hydroxyacyl-[acyl-carrier-protein] dehydratase FabZ (Q5ZY62; by sequence model)
- Levilactobacillus brevis (strain ATCC 367 / BCRC 12310 / CIP 105137 / JCM 1170 / LMG 11437 / NCIMB 947 / NCTC 947) (Lactobacillus brevis): fabZ, 3-hydroxyacyl-[acyl-carrier-protein] dehydratase FabZ (Q03RV0; by sequence model)
- Ligilactobacillus salivarius (strain UCC118) (Lactobacillus salivarius): fabZ, 3-hydroxyacyl-[acyl-carrier-protein] dehydratase FabZ (Q1WUR8; by sequence model)
- Listeria innocua serovar 6a (strain ATCC BAA-680 / CLIP 11262): fabZ, 3-hydroxyacyl-[acyl-carrier-protein] dehydratase FabZ (Q927W9; by sequence model)
- Listeria monocytogenes serotype 4a (strain HCC23): fabZ, 3-hydroxyacyl-[acyl-carrier-protein] dehydratase FabZ (B8DBI6; by sequence model)
- Listeria monocytogenes serotype 4b (strain CLIP80459): fabZ, 3-hydroxyacyl-[acyl-carrier-protein] dehydratase FabZ (C1KYU1; by sequence model)
- Listeria monocytogenes serotype 4b (strain F2365): fabZ, 3-hydroxyacyl-[acyl-carrier-protein] dehydratase FabZ (Q71WQ4; by sequence model)
- Listeria monocytogenes serovar 1/2a (strain ATCC BAA-679 / EGD-e): fabZ, 3-hydroxyacyl-[acyl-carrier-protein] dehydratase FabZ (Q8Y4C6; by sequence model)
- Listeria welshimeri serovar 6b (strain ATCC 35897 / DSM 20650 / CCUG 15529 / CIP 8149 / NCTC 11857 / SLCC 5334 / V8): fabZ, 3-hydroxyacyl-[acyl-carrier-protein] dehydratase FabZ (A0ALK8; by sequence model)
- Macrococcoides caseolyticum (strain JCSC5402) (Macrococcus caseolyticus): fabZ, 3-hydroxyacyl-[acyl-carrier-protein] dehydratase FabZ (B9E8E3; by sequence model)
- Magnetococcus marinus (strain ATCC BAA-1437 / JCM 17883 / MC-1): fabZ, 3-hydroxyacyl-[acyl-carrier-protein] dehydratase FabZ (A0L8R5; by sequence model)
- Mannheimia succiniciproducens (strain KCTC 0769BP / MBEL55E): fabA, 3-hydroxydecanoyl-[acyl-carrier-protein] dehydratase (Q65TA9; by sequence model); fabZ, 3-hydroxyacyl-[acyl-carrier-protein] dehydratase FabZ (Q65VE3; by sequence model)
- Maricaulis maris (strain MCS10) (Caulobacter maris): fabA, 3-hydroxydecanoyl-[acyl-carrier-protein] dehydratase (Q0AK52; by sequence model)
- Marinobacter nauticus (strain ATCC 700491 / DSM 11845 / VT8) (Marinobacter aquaeolei): fabZ, 3-hydroxyacyl-[acyl-carrier-protein] dehydratase FabZ (A1U3P3; by sequence model)
- Marinomonas sp. (strain MWYL1): fabZ, 3-hydroxyacyl-[acyl-carrier-protein] dehydratase FabZ (A6VUT3; by sequence model); fabA, 3-hydroxydecanoyl-[acyl-carrier-protein] dehydratase (A6W357; by sequence model)
- Mesorhizobium japonicum (strain LMG 29417 / CECT 9101 / MAFF 303099) (Mesorhizobium loti (strain MAFF 303099)): fabA, 3-hydroxydecanoyl-[acyl-carrier-protein] dehydratase (Q98BH8; by sequence model); fabZ, 3-hydroxyacyl-[acyl-carrier-protein] dehydratase FabZ (Q98MC5; by sequence model)
- Methylobacillus flagellatus (strain ATCC 51484 / DSM 6875 / VKM B-1610 / KT): fabA, 3-hydroxydecanoyl-[acyl-carrier-protein] dehydratase (Q1H026; by sequence model); fabZ, 3-hydroxyacyl-[acyl-carrier-protein] dehydratase FabZ (Q1H150; by sequence model)
- Methylobacterium nodulans (strain LMG 21967 / CNCM I-2342 / ORS 2060): fabZ, 3-hydroxyacyl-[acyl-carrier-protein] dehydratase FabZ (B8INJ5; by sequence model)
- Methylobacterium radiotolerans (strain ATCC 27329 / DSM 1819 / JCM 2831 / NBRC 15690 / NCIMB 10815 / 0-1): fabZ, 3-hydroxyacyl-[acyl-carrier-protein] dehydratase FabZ (B1LTP5; by sequence model)
- Methylobacterium sp. (strain 4-46): fabZ, 3-hydroxyacyl-[acyl-carrier-protein] dehydratase FabZ (B0UQ04; by sequence model)
- Methylococcus capsulatus (strain ATCC 33009 / NCIMB 11132 / Bath): fabA, 3-hydroxydecanoyl-[acyl-carrier-protein] dehydratase (Q603C9; by sequence model); fabZ, 3-hydroxyacyl-[acyl-carrier-protein] dehydratase FabZ (Q604U1; by sequence model)
- Microcystis aeruginosa (strain NIES-843 / IAM M-2473): fabZ, 3-hydroxyacyl-[acyl-carrier-protein] dehydratase FabZ (B0JIT3; by sequence model)
- Monascus ruber (Mold): pigK, Fatty acid synthase beta subunit pigK (A0A1C8AX29; by similarity)
- Moorella thermoacetica (strain ATCC 39073 / JCM 9320): fabZ, 3-hydroxyacyl-[acyl-carrier-protein] dehydratase FabZ (Q2RLY7; by sequence model)
- Mus musculus (Mouse): Fasn, Fatty acid synthase (P19096; physiological direction left-to-right; by similarity)
- Myxococcus xanthus (strain DK1622): fabZ, 3-hydroxyacyl-[acyl-carrier-protein] dehydratase FabZ (Q1D386; by sequence model)
- Natranaerobius thermophilus (strain ATCC BAA-1301 / DSM 18059 / JW/NM-WN-LF): fabZ, 3-hydroxyacyl-[acyl-carrier-protein] dehydratase FabZ (B2A8L3; by sequence model)
- Neisseria gonorrhoeae (strain ATCC 700825 / FA 1090): fabZ, 3-hydroxyacyl-[acyl-carrier-protein] dehydratase FabZ (Q5F5W5; by sequence model)
- Neisseria gonorrhoeae (strain NCCP11945): fabZ, 3-hydroxyacyl-[acyl-carrier-protein] dehydratase FabZ (B4RR12; by sequence model)
- Neisseria meningitidis serogroup A / serotype 4A (strain DSM 15465 / Z2491): fabZ, 3-hydroxyacyl-[acyl-carrier-protein] dehydratase FabZ (Q9JX28; by sequence model)
- Neisseria meningitidis serogroup B (strain ATCC BAA-335 / MC58): fabZ, 3-hydroxyacyl-[acyl-carrier-protein] dehydratase FabZ (P95378; by sequence model)
- Neisseria meningitidis serogroup C (strain 053442): fabZ, 3-hydroxyacyl-[acyl-carrier-protein] dehydratase FabZ (A9M3S9; by sequence model)
- Neisseria meningitidis serogroup C / serotype 2a (strain ATCC 700532 / DSM 15464 / FAM18): fabZ, 3-hydroxyacyl-[acyl-carrier-protein] dehydratase FabZ (A1KRL1; by sequence model)
- Nitratidesulfovibrio vulgaris (strain ATCC 29579 / DSM 644 / CCUG 34227 / NCIMB 8303 / VKM B-1760 / Hildenborough) (Desulfovibrio vulgaris): fabZ, 3-hydroxyacyl-[acyl-carrier-protein] dehydratase FabZ (P61452; by sequence model)
- Nitratidesulfovibrio vulgaris (strain DP4) (Desulfovibrio vulgaris): fabZ, 3-hydroxyacyl-[acyl-carrier-protein] dehydratase FabZ (A1VBV0; by sequence model)
- Nitratidesulfovibrio vulgaris (strain DSM 19637 / Miyazaki F) (Desulfovibrio vulgaris): fabZ, 3-hydroxyacyl-[acyl-carrier-protein] dehydratase FabZ (B8DJ60; by sequence model)
- Nitratiruptor sp. (strain SB155-2): fabZ, 3-hydroxyacyl-[acyl-carrier-protein] dehydratase FabZ (A6Q2E5; by sequence model)
- Nitrobacter hamburgensis (strain DSM 10229 / NCIMB 13809 / X14): fabZ, 3-hydroxyacyl-[acyl-carrier-protein] dehydratase FabZ (Q1QMM7; by sequence model); fabA, 3-hydroxydecanoyl-[acyl-carrier-protein] dehydratase (Q1QS54; by sequence model)
- Nitrobacter winogradskyi (strain ATCC 25391 / DSM 10237 / CIP 104748 / NCIMB 11846 / Nb-255): fabZ, 3-hydroxyacyl-[acyl-carrier-protein] dehydratase FabZ (Q3SRI2; by sequence model); fabA, 3-hydroxydecanoyl-[acyl-carrier-protein] dehydratase (Q3SWN9; by sequence model)
- Nitrosococcus oceani (strain ATCC 19707 / BCRC 17464 / JCM 30415 / NCIMB 11848 / C-107): fabA, 3-hydroxydecanoyl-[acyl-carrier-protein] dehydratase (Q3J9C3; by sequence model); fabZ, 3-hydroxyacyl-[acyl-carrier-protein] dehydratase FabZ (Q3JCW5; by sequence model)
- Nitrosomonas europaea (strain ATCC 19718 / CIP 103999 / KCTC 2705 / NBRC 14298): fabZ, 3-hydroxyacyl-[acyl-carrier-protein] dehydratase FabZ (Q82U05; by sequence model)
- Nitrosomonas eutropha (strain DSM 101675 / C91 / Nm57): fabZ, 3-hydroxyacyl-[acyl-carrier-protein] dehydratase FabZ (Q0AEI4; by sequence model)
- Nitrosospira multiformis (strain ATCC 25196 / NCIMB 11849 / C 71): fabZ, 3-hydroxyacyl-[acyl-carrier-protein] dehydratase FabZ (Q2YB97; by sequence model)
- Nostoc sp. (strain PCC 7120 / SAG 25.82 / UTEX 2576): fabZ, 3-hydroxyacyl-[acyl-carrier-protein] dehydratase FabZ (Q8YUR4; by sequence model)
- Novosphingobium aromaticivorans (strain ATCC 700278 / DSM 12444 / CCUG 56034 / CIP 105152 / NBRC 16084 / F199): fabZ, 3-hydroxyacyl-[acyl-carrier-protein] dehydratase FabZ (Q2G8K0; by sequence model)
- Oceanobacillus iheyensis (strain DSM 14371 / CIP 107618 / JCM 11309 / KCTC 3954 / HTE831): fabZ, 3-hydroxyacyl-[acyl-carrier-protein] dehydratase FabZ (Q8EMB1; by sequence model)
- Oenococcus oeni (strain ATCC BAA-331 / PSU-1): fabZ, 3-hydroxyacyl-[acyl-carrier-protein] dehydratase FabZ (Q04DN4; by sequence model)
- Oleidesulfovibrio alaskensis (strain ATCC BAA-1058 / DSM 17464 / G20) (Desulfovibrio alaskensis): fabZ, 3-hydroxyacyl-[acyl-carrier-protein] dehydratase FabZ (Q312H2; by sequence model)
- Paracidovorax citrulli (strain AAC00-1) (Acidovorax citrulli): fabZ, 3-hydroxyacyl-[acyl-carrier-protein] dehydratase FabZ (A1TN80; by sequence model)
- Paramagnetospirillum magneticum (strain ATCC 700264 / AMB-1) (Magnetospirillum magneticum): fabZ, 3-hydroxyacyl-[acyl-carrier-protein] dehydratase FabZ (Q2W4D4; by sequence model)
- Parasynechococcus marenigrum (strain WH8102): fabZ, 3-hydroxyacyl-[acyl-carrier-protein] dehydratase FabZ (Q7U8Q6; by sequence model)
- Parvibaculum lavamentivorans (strain DS-1 / DSM 13023 / NCIMB 13966): fabZ, 3-hydroxyacyl-[acyl-carrier-protein] dehydratase FabZ (A7HY08; by sequence model)
- Pasteurella multocida (strain Pm70): fabZ, 3-hydroxyacyl-[acyl-carrier-protein] dehydratase FabZ (Q9CJK9; by sequence model); fabA, 3-hydroxydecanoyl-[acyl-carrier-protein] dehydratase (Q9CNE8)
- Pectobacterium atrosepticum (strain SCRI 1043 / ATCC BAA-672) (Erwinia carotovora subsp. atroseptica): fabA, 3-hydroxydecanoyl-[acyl-carrier-protein] dehydratase (Q6D6D7; by sequence model); fabZ, 3-hydroxyacyl-[acyl-carrier-protein] dehydratase FabZ (Q6D8D2; by sequence model)
- Pectobacterium carotovorum subsp. carotovorum (strain PC1): fabA, 3-hydroxydecanoyl-[acyl-carrier-protein] dehydratase (C6DKY2; by sequence model)
- Pediococcus pentosaceus (strain ATCC 25745 / CCUG 21536 / LMG 10740 / 183-1w): fabZ, 3-hydroxyacyl-[acyl-carrier-protein] dehydratase FabZ (Q03FV9; by sequence model)
- Pelotomaculum thermopropionicum (strain DSM 13744 / JCM 10971 / SI): fabZ, 3-hydroxyacyl-[acyl-carrier-protein] dehydratase FabZ (A5CYG8; by sequence model)
- Petrotoga mobilis (strain DSM 10674 / SJ95): fabZ, 3-hydroxyacyl-[acyl-carrier-protein] dehydratase FabZ (A9BK14; by sequence model)
- Photobacterium profundum (strain SS9): fabZ, 3-hydroxyacyl-[acyl-carrier-protein] dehydratase FabZ (Q6LN35; by sequence model); fabA, 3-hydroxydecanoyl-[acyl-carrier-protein] dehydratase (Q6LR96; by sequence model)
- Photorhabdus laumondii subsp. laumondii (strain DSM 15139 / CIP 105565 / TT01) (Photorhabdus luminescens subsp. laumondii): fabA, 3-hydroxydecanoyl-[acyl-carrier-protein] dehydratase (Q7MB46; by sequence model); fabZ, 3-hydroxyacyl-[acyl-carrier-protein] dehydratase FabZ (Q7N8N6; by sequence model)
- Picosynechococcus sp. (strain ATCC 27264 / PCC 7002 / PR-6) (Agmenellum quadruplicatum): fabZ, 3-hydroxyacyl-[acyl-carrier-protein] dehydratase FabZ (B1XLC7; by sequence model)
- Polaromonas naphthalenivorans (strain CJ2): fabZ, 3-hydroxyacyl-[acyl-carrier-protein] dehydratase FabZ (A1VN51; by sequence model)
- Polaromonas sp. (strain JS666 / ATCC BAA-500): fabZ, 3-hydroxyacyl-[acyl-carrier-protein] dehydratase FabZ (Q12A42; by sequence model)
- Polynucleobacter asymbioticus (strain DSM 18221 / CIP 109841 / QLW-P1DMWA-1) (Polynucleobacter necessarius subsp. asymbioticus): fabZ, 3-hydroxyacyl-[acyl-carrier-protein] dehydratase FabZ (A4SYU0; by sequence model)
- Polynucleobacter necessarius subsp. necessarius (strain STIR1): fabZ, 3-hydroxyacyl-[acyl-carrier-protein] dehydratase FabZ (B1XTV4; by sequence model)
- Porphyromonas gingivalis (strain ATCC BAA-308 / W83): lpxC/fabZ, Bifunctional enzyme LpxC/FabZ (Q7MXT8)
- Prochlorococcus marinus (strain AS9601): fabZ, 3-hydroxyacyl-[acyl-carrier-protein] dehydratase FabZ (A2BSQ8; by sequence model)
- Prochlorococcus marinus (strain MIT 9215): fabZ, 3-hydroxyacyl-[acyl-carrier-protein] dehydratase FabZ (A8G6E7; by sequence model)
- Prochlorococcus marinus (strain MIT 9301): fabZ, 3-hydroxyacyl-[acyl-carrier-protein] dehydratase FabZ (A3PEH0; by sequence model)
- Prochlorococcus marinus (strain MIT 9312): fabZ, 3-hydroxyacyl-[acyl-carrier-protein] dehydratase FabZ (Q319F1; by sequence model)
- Prochlorococcus marinus (strain MIT 9313): fabZ, 3-hydroxyacyl-[acyl-carrier-protein] dehydratase FabZ (Q7V5X4; by sequence model)
- Prochlorococcus marinus (strain MIT 9515): fabZ, 3-hydroxyacyl-[acyl-carrier-protein] dehydratase FabZ (A2BY43; by sequence model)
- Prochlorococcus marinus (strain SARG / CCMP1375 / SS120): fabZ, 3-hydroxyacyl-[acyl-carrier-protein] dehydratase FabZ (Q7TV98; by sequence model)
- Prochlorococcus marinus subsp. pastoris (strain CCMP1986 / NIES-2087 / MED4): fabZ, 3-hydroxyacyl-[acyl-carrier-protein] dehydratase FabZ (Q7V0D0; by sequence model)
- Proteus mirabilis (strain HI4320): fabA, 3-hydroxydecanoyl-[acyl-carrier-protein] dehydratase (B4EVD3; by sequence model); fabZ, 3-hydroxyacyl-[acyl-carrier-protein] dehydratase FabZ (B4F259; by sequence model)
- Protochlamydia amoebophila (strain UWE25): fabZ, 3-hydroxyacyl-[acyl-carrier-protein] dehydratase FabZ (Q6ME73; by sequence model)
- Pseudoalteromonas atlantica (strain T6c / ATCC BAA-1087): fabA, 3-hydroxydecanoyl-[acyl-carrier-protein] dehydratase (Q15UB1; by sequence model); fabZ, 3-hydroxyacyl-[acyl-carrier-protein] dehydratase FabZ (Q15WF2; by sequence model)
- Pseudoalteromonas translucida (strain TAC 125): fabA, 3-hydroxydecanoyl-[acyl-carrier-protein] dehydratase (Q3IGG9; by sequence model); fabZ, 3-hydroxyacyl-[acyl-carrier-protein] dehydratase FabZ (Q3IIY5; by sequence model)
- Pseudomonas aeruginosa (strain ATCC 15692 / DSM 22644 / CIP 104116 / JCM 14847 / LMG 12228 / 1C / PRS 101 / PAO1): fabA, 3-hydroxydecanoyl-[acyl-carrier-protein] dehydratase (O33877); fabZ, 3-hydroxyacyl-[acyl-carrier-protein] dehydratase FabZ (Q9HXY7; by sequence model)
- Pseudomonas aeruginosa (strain LESB58): fabA, 3-hydroxydecanoyl-[acyl-carrier-protein] dehydratase (B7UVB1; by sequence model); fabZ, 3-hydroxyacyl-[acyl-carrier-protein] dehydratase FabZ (B7V7U3; by sequence model)
- Pseudomonas aeruginosa (strain UCBPP-PA14): fabA, 3-hydroxydecanoyl-[acyl-carrier-protein] dehydratase (Q02K95; by sequence model); fabZ, 3-hydroxyacyl-[acyl-carrier-protein] dehydratase FabZ (Q02RB7; by sequence model)
- Pseudomonas entomophila (strain DSM 28517 / CCUG 61470 / CECT 7985 / L48): fabZ, 3-hydroxyacyl-[acyl-carrier-protein] dehydratase FabZ (Q1I637; by sequence model); fabA, 3-hydroxydecanoyl-[acyl-carrier-protein] dehydratase (Q1I7M6; by sequence model)
- Pseudomonas fluorescens (strain ATCC BAA-477 / NRRL B-23932 / Pf-5): fabA, 3-hydroxydecanoyl-[acyl-carrier-protein] dehydratase (Q4KFX0; by sequence model); fabZ, 3-hydroxyacyl-[acyl-carrier-protein] dehydratase FabZ (Q4KHG5; by sequence model)
- Pseudomonas fluorescens (strain Pf0-1): fabA, 3-hydroxydecanoyl-[acyl-carrier-protein] dehydratase (Q3K8F5; by sequence model); fabZ, 3-hydroxyacyl-[acyl-carrier-protein] dehydratase FabZ (Q3KHA1; by sequence model)
- Pseudomonas fluorescens (strain SBW25): fabZ, 3-hydroxyacyl-[acyl-carrier-protein] dehydratase FabZ (C3K606; by sequence model); fabA, 3-hydroxydecanoyl-[acyl-carrier-protein] dehydratase (C3K743; by sequence model)
- Pseudomonas paraeruginosa (strain DSM 24068 / PA7) (Pseudomonas aeruginosa (strain PA7)): fabZ, 3-hydroxyacyl-[acyl-carrier-protein] dehydratase FabZ (A6V1E3; by sequence model); fabA, 3-hydroxydecanoyl-[acyl-carrier-protein] dehydratase (A6V7I3; by sequence model)
- Pseudomonas putida (strain ATCC 47054 / DSM 6125 / CFBP 8728 / NCIMB 11950 / KT2440): fabA, 3-hydroxydecanoyl-[acyl-carrier-protein] dehydratase (Q88FC4; by sequence model); fabZ, 3-hydroxyacyl-[acyl-carrier-protein] dehydratase FabZ (Q88MG9; by sequence model)
- Pseudomonas putida (strain ATCC 700007 / DSM 6899 / JCM 31910 / BCRC 17059 / LMG 24140 / F1): fabA, 3-hydroxydecanoyl-[acyl-carrier-protein] dehydratase (A5W140; by sequence model); fabZ, 3-hydroxyacyl-[acyl-carrier-protein] dehydratase FabZ (A5W839; by sequence model)
- Pseudomonas putida (strain GB-1): fabA, 3-hydroxydecanoyl-[acyl-carrier-protein] dehydratase (B0KNV6; by sequence model); fabZ, 3-hydroxyacyl-[acyl-carrier-protein] dehydratase FabZ (B0KSB0; by sequence model)
- Pseudomonas putida (strain W619): fabA, 3-hydroxydecanoyl-[acyl-carrier-protein] dehydratase (B1JAU1; by sequence model); fabZ, 3-hydroxyacyl-[acyl-carrier-protein] dehydratase FabZ (B1JBP9; by sequence model)
- Pseudomonas savastanoi pv. phaseolicola (strain 1448A / Race 6) (Pseudomonas syringae pv. phaseolicola (strain 1448A / Race 6)): fabZ, 3-hydroxyacyl-[acyl-carrier-protein] dehydratase FabZ (Q48F70; by sequence model); fabA, 3-hydroxydecanoyl-[acyl-carrier-protein] dehydratase (Q48K61; by sequence model)
- Pseudomonas syringae pv. syringae (strain B728a): fabA, 3-hydroxydecanoyl-[acyl-carrier-protein] dehydratase (Q4ZUV9; by sequence model); fabZ, 3-hydroxyacyl-[acyl-carrier-protein] dehydratase FabZ (Q4ZWR7; by sequence model)
- Pseudomonas syringae pv. tomato (strain ATCC BAA-871 / DC3000): fabA, 3-hydroxydecanoyl-[acyl-carrier-protein] dehydratase (Q883Y6; by sequence model); fabZ, 3-hydroxyacyl-[acyl-carrier-protein] dehydratase FabZ (Q886N2; by sequence model)
- Pseudothermotoga lettingae (strain ATCC BAA-301 / DSM 14385 / NBRC 107922 / TMO) (Thermotoga lettingae): fabZ, 3-hydroxyacyl-[acyl-carrier-protein] dehydratase FabZ (A8F4B1; by sequence model)
- Psychrobacter arcticus (strain DSM 17307 / VKM B-2377 / 273-4): fabZ, 3-hydroxyacyl-[acyl-carrier-protein] dehydratase FabZ (Q4FRI3; by sequence model)
- Psychromonas ingrahamii (strain DSM 17664 / CCUG 51855 / 37): fabZ, 3-hydroxyacyl-[acyl-carrier-protein] dehydratase FabZ (A1SYV2; by sequence model)
- Ralstonia nicotianae (strain ATCC BAA-1114 / GMI1000) (Ralstonia solanacearum): fabZ, 3-hydroxyacyl-[acyl-carrier-protein] dehydratase FabZ (Q8XZI0; by sequence model)
- Rhizobium etli (strain ATCC 51251 / DSM 11541 / JCM 21823 / NBRC 15573 / CFN 42): fabZ, 3-hydroxyacyl-[acyl-carrier-protein] dehydratase FabZ (Q2K8X8; by sequence model)
- Rhizobium etli (strain CIAT 652): fabZ, 3-hydroxyacyl-[acyl-carrier-protein] dehydratase FabZ (B3PYQ1; by sequence model)
- Rhizobium johnstonii (strain DSM 114642 / LMG 32736 / 3841) (Rhizobium leguminosarum bv. viciae): fabZ, 3-hydroxyacyl-[acyl-carrier-protein] dehydratase FabZ (Q1MH45; by sequence model)
- Rhizobium leguminosarum bv. trifolii (strain WSM2304): fabZ, 3-hydroxyacyl-[acyl-carrier-protein] dehydratase FabZ (B5ZN92; by sequence model)
- Rhizobium meliloti (strain 1021) (Ensifer meliloti) (Sinorhizobium meliloti): fabZ, 3-hydroxyacyl-[acyl-carrier-protein] dehydratase FabZ (Q92Q46; by sequence model); fabA, 3-hydroxydecanoyl-[acyl-carrier-protein] dehydratase (Q92SV8; by sequence model)
- Rhizobium rhizogenes (strain K84 / ATCC BAA-868) (Agrobacterium radiobacter): fabZ, 3-hydroxyacyl-[acyl-carrier-protein] dehydratase FabZ (B9JEX9; by sequence model); fabA, 3-hydroxydecanoyl-[acyl-carrier-protein] dehydratase (B9JGS3; by sequence model)
- Rhizorhabdus wittichii (strain DSM 6014 / CCUG 31198 / JCM 15750 / NBRC 105917 / EY 4224 / RW1) (Sphingomonas wittichii): fabZ, 3-hydroxyacyl-[acyl-carrier-protein] dehydratase FabZ (A5V3H2; by sequence model)
- Rhodopseudomonas palustris (strain ATCC BAA-98 / CGA009): fabA, 3-hydroxydecanoyl-[acyl-carrier-protein] dehydratase (P61450; by sequence model); fabZ, 3-hydroxyacyl-[acyl-carrier-protein] dehydratase FabZ (P61454; by sequence model)
- Rhodopseudomonas palustris (strain BisA53): fabZ, 3-hydroxyacyl-[acyl-carrier-protein] dehydratase FabZ (Q07NI3; by sequence model); fabA, 3-hydroxydecanoyl-[acyl-carrier-protein] dehydratase (Q07V18; by sequence model)
- Rhodopseudomonas palustris (strain BisB18): fabZ, 3-hydroxyacyl-[acyl-carrier-protein] dehydratase FabZ (Q215D9; by sequence model); fabA, 3-hydroxydecanoyl-[acyl-carrier-protein] dehydratase (Q21CG2; by sequence model)
- Rhodopseudomonas palustris (strain BisB5): fabZ, 3-hydroxyacyl-[acyl-carrier-protein] dehydratase FabZ (Q136B4; by sequence model); fabA, 3-hydroxydecanoyl-[acyl-carrier-protein] dehydratase (Q13EM9; by sequence model)
- Rhodopseudomonas palustris (strain HaA2): fabZ, 3-hydroxyacyl-[acyl-carrier-protein] dehydratase FabZ (Q2IW90; by sequence model); fabA, 3-hydroxydecanoyl-[acyl-carrier-protein] dehydratase (Q2J2I6; by sequence model)
- Rhodopseudomonas palustris (strain TIE-1): fabZ, 3-hydroxyacyl-[acyl-carrier-protein] dehydratase FabZ (B3Q7J4; by sequence model); fabA, 3-hydroxydecanoyl-[acyl-carrier-protein] dehydratase (B3QAA3; by sequence model)
- Rhodospirillum rubrum (strain ATCC 11170 / ATH 1.1.1 / DSM 467 / LMG 4362 / NCIMB 8255 / S1): fabZ, 3-hydroxyacyl-[acyl-carrier-protein] dehydratase FabZ (Q2RTZ9; by sequence model)
